RHEA:21696: N(6)-methyl-L-lysyl-[histone] + S-adenosyl-L-methionine = N(6),N(6)-dimethyl-L-lysyl-[histone] + S-adenosyl-L-homocysteine + H(+)

Participants:
- N(6)-methyl-L-lysyl-[histone]: GENERIC:9846; reactive part N(6)-methyl-L-lysine residue (CHEBI:61929)
- S-adenosyl-L-methionine [S-adenosyl-L-methionine zwitterion]: CHEBI:59789; formula C15H23N6O5S, charge 1; SMILES C[S+](CC[C@H]([NH3+])C(=O)[O-])C[C@H]1O[C@@H](n2cnc3c(N)ncnc32)[C@H](O)[C@@H]1O
- N(6),N(6)-dimethyl-L-lysyl-[histone]: GENERIC:15914; reactive part N(6),N(6)-dimethyl-L-lysine residue (CHEBI:61976)
- S-adenosyl-L-homocysteine [S-adenosyl-L-homocysteine zwitterion]: CHEBI:57856; formula C14H20N6O5S, charge 0; SMILES Nc1ncnc2c1ncn2[C@@H]1O[C@H](CSCC[C@H]([NH3+])C(=O)[O-])[C@@H](O)[C@H]1O
- H(+) [hydron]: CHEBI:15378; formula H, charge 1; SMILES [H+]
Reaction SMILES (left to right): *N[C@@H](CCCC[NH2+]C)C(*)=O.C[S+](CC[C@H]([NH3+])C(=O)[O-])C[C@H]1O[C@@H](N2C=NC3=C2N=CN=C3N)[C@H](O)[C@@H]1O>>*N[C@@H](CCCC[NH+](C)C)C(*)=O.NC1=NC=NC2=C1N=CN2[C@@H]1O[C@H](CSCC[C@H]([NH3+])C(=O)[O-])[C@@H](O)[C@H]1O.[H+]
Status: approved, chemically balanced.
Specific form of: N(6)-methyl-L-lysyl-[protein] + S-adenosyl-L-methionine = N(6),N(6)-dimethyl-L-lysyl-[protein] + S-adenosyl-L-homocysteine + H(+) (RHEA:54196)
General form of 7 reaction(s):
- N(6)-methyl-L-lysyl(4)-[histone H3] + S-adenosyl-L-methionine = N(6),N(6)-dimethyl-L-lysyl(4)-[histone H3] + S-adenosyl-L-homocysteine + H(+) (RHEA:60268)
- N(6)-methyl-L-lysyl(9)-[histone H3] + S-adenosyl-L-methionine = N(6),N(6)-dimethyl-L-lysyl(9)-[histone H3] + S-adenosyl-L-homocysteine + H(+) (RHEA:60284)
- N(6)-methyl-L-lysyl(27)-[histone H3] + S-adenosyl-L-methionine = N(6),N(6)-dimethyl-L-lysyl(27)-[histone H3] + S-adenosyl-L-homocysteine + H(+) (RHEA:60300)
- N(6)-methyl-L-lysyl(36)-[histone H3] + S-adenosyl-L-methionine = N(6),N(6)-dimethyl-L-lysyl(36)-[histone H3] + S-adenosyl-L-homocysteine + H(+) (RHEA:60316)
- N(6)-methyl-L-lysyl(79)-[histone H3] + S-adenosyl-L-methionine = N(6),N(6)-dimethyl-L-lysyl(79)-[histone H3] + S-adenosyl-L-homocysteine + H(+) (RHEA:60336)
- N(6)-methyl-L-lysyl(20)-[histone H4] + S-adenosyl-L-methionine = N(6),N(6)-dimethyl-L-lysyl(20)-[histone H4] + S-adenosyl-L-homocysteine + H(+) (RHEA:60348)
- N(6)-methyl-L-lysyl(37)-[histone H3] + S-adenosyl-L-methionine = N(6),N(6)-dimethyl-L-lysyl(37)-[histone H3] + S-adenosyl-L-homocysteine + H(+) (RHEA:67116)

Enzymes curated in Swiss-Prot (1 proteins, 1 organisms):
- Arabidopsis thaliana (Mouse-ear cress): ATX2, Histone-lysine N-methyltransferase ATX2 (P0CB22; physiological direction left-to-right; experimental; PMID:18375658)

Literature: PMID:18296440, PMID:24396869
